RARG: innate immunity interactions
Curated in InnateDB. Organism: Homo sapiens.

RARG physically interacts with MAPK9 (physical interaction). gst pull down, PMID 10383391